References for The Chemokine, CXCL16 (CXCL16) Family (TC 9.B.173)

Barlic, J., W. Zhu, and P.M. Murphy. (2009). Atherogenic lipids induce high-density lipoprotein uptake and cholesterol efflux in human macrophages by up-regulating transmembrane chemokine CXCL16 without engaging CXCL16-dependent cell adhesion. J Immunol 182: 7928-7936.